# Isorenieratene
KEGG compound C15943

[Properties]
* Formula: C40H48
* Exact mass: 528.3756
* Mol weight: 528.81

[Reactions]
* beta-Carotene + 4 Acceptor <=> Isorenieratene + 4 Reduced acceptor (R07560, EC 1.3.99.39)
* beta-Isorenieratene + 2 Acceptor <=> Isorenieratene + 2 Reduced acceptor (R07858, EC 1.3.99.39)

[Pathways]
* Carotenoid biosynthesis (map00906)

[Classification]
* Lipids > PR  Prenol lipids > PR01 Isoprenoids > PR0107 C40 isoprenoids (tetraterpenes)

[Cross-references]
* PubChem: 47205259
* LIPIDMAPS: LMPR01070124
* KNApSAcK: C00022816
* NIKKAJI: J450.759B
